An enzyme

[Reaction]
- Activation of trypsinogen by selective cleavage of Lys6!Ile bond

Name of this enzyme: enteropeptidase
EC 3.4.21.9
Class: Hydrolases > Acting on peptide bonds (peptidases) > Serine endopeptidases
Also called: enterokinase

[Comment]
- Is not inhibited by protein inhibitors of trypsin. In peptidase family S1 (trypsin family).

[Orthologs]
- enterokinase (TMPRSS15, PRSS7, K01316): human TMPRSS15

[History]
- EC 3.4.21.9 created 1961 as EC 3.4.4.8, transferred 1972 to EC 3.4.21.9

[References]
- Light A and Janska H. Enterokinase (enteropeptidase): comparative aspects. Trends Biochem Sci 14:110-2 (1989) PMID:2658218
